Organism: Homo sapiens
Assembly: Heterodimer

Components:
1. CCNT1 (Cyclin-T1, UniProt O60563), 1 copy
2. CDK9 (Cyclin-dependent kinase 9, UniProt P50750), 1 copy

Antagonists: 7SK snRNA (RNAcentral:URS000055E00D)
EC: 2.7.11.23, 2.7.11.22
Rhea reactions: RHEA:10216, RHEA:17989, RHEA:46608
Reactome: R-HSA-112431, R-HSA-167183
PDB structures: 8k5r, 6gzh, 6z45, 6w9e, 8i0l, 7nwk, 3blr, 3tni, 4ec8, 4ec9, 4imy, 3blh, 3blq, 3lq5, 3mi9, 3mia, 3tn8, 4bcf, 3my1, 3tnh, 4bcg, 4bch, 4bci, 4bcj, 4or5, 4ogr
ChEMBL targets: CHEMBL2111389
Evidence: physical interaction evidence used in manual assertion (ECO:0000353); intact:EBI-7977776
References: PMID 10866664, PMID 9499409, PMID 18566585, PMID 16109376, PMID 10733565, PMID 24050178, PMID 18513937, PMID 12494448

Complex: Positive transcription elongation factor B, CDK9-cyclinT1 complex
Complex Portal accession: CPX-222
Also called: TAK complex; Tat-associated kinase complex; P-TEFb complex

A serine kinase complex that phosphorylates elongation pausing factors such as DSIF (CPX-891) and NELF (CPX-6267) and Ser-2 and Ser-5 of RNA polymerase II (RNA Pol II), thus positively regulating productive mRNA elongation through the gene body after promoter-proximal pausing of RNA Pol II. Involved in cotranscriptional histone modification, mRNA processing and mRNA export. Potential target of anticancer drugs. Binds to the transactivation domain of the HIV-1, HIV-2 and SIV nuclear transcriptional activator, Tat, thereby increasing Tat's affinity for the transactivating response RNA element (TAR RNA) leading to RNA Pol II activation and transcription of viral genes.

Properties: Cyclin T1 and CDK9 are considerably rotated compared to cell cycle CDK/cyclin complexes. Buried surface area 1736 A2. Although expression P-TEFb complex is ubiquitous, the expression of isoforms of cyclin-T1 are partially cell type specific.

Gene Ontology: positive regulation by host of viral transcription (GO:0043923); RNA polymerase II carboxy-terminal domain kinase activity (GO:0008353); RNA polymerase II-specific DNA-binding transcription factor binding (GO:0061629); positive regulation of transcription elongation from RNA polymerase II promoter (GO:0032968); Tat protein binding (GO:0030957); snRNA binding (GO:0017069); positive transcription elongation factor complex b (GO:0008024); nucleus (GO:0005634); cyclin-dependent protein serine/threonine kinase activity (GO:0004693)